Diagram of mevalonate pathway and ApppI synthesis
Lysosomal-Mitochondrial Axis in Zoledronic Acid-induced Apoptosis in Human Follicular Lymphoma Cells. Laura M. Mitrofan, et al. J Biol Chem. 2010 Jan 15;285(3):1967-1979. PMC2804355, F1

Diagram of mevalonate pathway and ApppI synthesis. Zoledronic acid acts by inhibiting FPP synthase. The mevalonate pathway is blocked, and the accumulation of IPP consequently occurs. Furthermore, IPP is conjugated to AMP to form a novel ATP analogue, ApppI.

Candidate Homo sapiens genes, from OCR of the figure and alias matching: INPP5E
